6-hydroxy-2,5,7,8-tetramethylchroman-2-carboxylic acid
Rattus norvegicus, Comparative Toxicogenomics Database, MeSH C010643

6-hydroxy-2,5,7,8-tetramethylchroman-2-carboxylic acid results in decreased expression of protein:
- Abcb1a, Cyp3a62, Cyp3a9 (PMID 22749977)

6-hydroxy-2,5,7,8-tetramethylchroman-2-carboxylic acid results in increased phosphorylation of protein:
- Akt1 (PMID 22427945)

6-hydroxy-2,5,7,8-tetramethylchroman-2-carboxylic acid results in increased expression of protein:
- Eef2 (PMID 17510559)

Interactions in context:
- 6-hydroxy-2,5,7,8-tetramethylchroman-2-carboxylic acid inhibits the reaction [Vitamin A results in decreased expression of ABCB1 mRNA] (PMID 15327746)
- 6-hydroxy-2,5,7,8-tetramethylchroman-2-carboxylic acid inhibits the reaction [Vitamin A results in decreased expression of ABCB1A mRNA] (PMID 15327746)
- 6-hydroxy-2,5,7,8-tetramethylchroman-2-carboxylic acid inhibits the reaction [Vitamin A results in increased expression of AGER protein] (PMID 21807062)
- 6-hydroxy-2,5,7,8-tetramethylchroman-2-carboxylic acid inhibits the reaction [Hexachlorobenzene affects the localization of AIFM1 protein] (PMID 23708402)
- 6-hydroxy-2,5,7,8-tetramethylchroman-2-carboxylic acid inhibits the reaction [Vitamin A results in increased phosphorylation of AKT1 protein] (PMID 21807062)
- 6-hydroxy-2,5,7,8-tetramethylchroman-2-carboxylic acid inhibits the reaction [Cholesterol analog results in increased expression of APAF1 mRNA] (PMID 19477266)
- 6-hydroxy-2,5,7,8-tetramethylchroman-2-carboxylic acid inhibits the reaction [Humic Substances results in increased expression of BAX protein] (PMID 18683188)
- 6-hydroxy-2,5,7,8-tetramethylchroman-2-carboxylic acid inhibits the reaction [Humic Substances results in decreased expression of BCL2 protein] (PMID 18683188)
- 6-hydroxy-2,5,7,8-tetramethylchroman-2-carboxylic acid inhibits the reaction [Zinc results in increased expression of BCL2 protein] (PMID 16799065)
- 6-hydroxy-2,5,7,8-tetramethylchroman-2-carboxylic acid inhibits the reaction [Zinc Sulfate results in increased expression of BCL2 protein] (PMID 16799065)
- 6-hydroxy-2,5,7,8-tetramethylchroman-2-carboxylic acid inhibits the reaction [25-hydroxycholesterol results in increased activity of CASP3 protein] (PMID 25845326)
- 6-hydroxy-2,5,7,8-tetramethylchroman-2-carboxylic acid inhibits the reaction [7-ketocholesterol results in increased activity of CASP3 protein] (PMID 25845326)
- 6-hydroxy-2,5,7,8-tetramethylchroman-2-carboxylic acid inhibits the reaction [Cholesterol analog results in increased expression of CASP3 mRNA] (PMID 19477266)
- 6-hydroxy-2,5,7,8-tetramethylchroman-2-carboxylic acid inhibits the reaction [T-2 Toxin results in increased activity of CASP3 protein] (PMID 21296132)
- 6-hydroxy-2,5,7,8-tetramethylchroman-2-carboxylic acid inhibits the reaction [Zinc results in increased cleavage of CASP3 protein] (PMID 16799065)
- 6-hydroxy-2,5,7,8-tetramethylchroman-2-carboxylic acid inhibits the reaction [Zinc Sulfate results in increased cleavage of CASP3 protein] (PMID 16799065)
- 6-hydroxy-2,5,7,8-tetramethylchroman-2-carboxylic acid inhibits the reaction [Cholesterol analog results in increased expression of CASP4 mRNA] (PMID 19477266)
- 6-hydroxy-2,5,7,8-tetramethylchroman-2-carboxylic acid inhibits the reaction [25-hydroxycholesterol results in increased activity of CASP8 protein] (PMID 25845326)
- 6-hydroxy-2,5,7,8-tetramethylchroman-2-carboxylic acid inhibits the reaction [7-ketocholesterol results in increased activity of CASP8 protein] (PMID 25845326)
- 6-hydroxy-2,5,7,8-tetramethylchroman-2-carboxylic acid inhibits the reaction [Cholesterol analog results in increased activity of CASP8 protein] (PMID 19477266)
- 6-hydroxy-2,5,7,8-tetramethylchroman-2-carboxylic acid inhibits the reaction [Cholesterol analog results in increased expression of CASP8 mRNA] (PMID 19477266)
- 6-hydroxy-2,5,7,8-tetramethylchroman-2-carboxylic acid inhibits the reaction [25-hydroxycholesterol results in increased activity of CASP9 protein] (PMID 25845326)
- 6-hydroxy-2,5,7,8-tetramethylchroman-2-carboxylic acid inhibits the reaction [7-ketocholesterol results in increased activity of CASP9 protein] (PMID 25845326)
- 6-hydroxy-2,5,7,8-tetramethylchroman-2-carboxylic acid inhibits the reaction [Cholesterol analog results in increased activity of CASP9 protein] (PMID 19477266)
- 6-hydroxy-2,5,7,8-tetramethylchroman-2-carboxylic acid inhibits the reaction [Cholesterol analog results in increased expression of CASP9 mRNA] (PMID 19477266)
- 6-hydroxy-2,5,7,8-tetramethylchroman-2-carboxylic acid inhibits the reaction [T-2 Toxin results in increased activity of CASP9 protein] (PMID 21296132)
- 6-hydroxy-2,5,7,8-tetramethylchroman-2-carboxylic acid inhibits the reaction [Streptozocin results in decreased expression of CAT protein] (PMID 17042909)
- 6-hydroxy-2,5,7,8-tetramethylchroman-2-carboxylic acid inhibits the reaction [Vitamin A results in increased expression of CAT protein] (PMID 18440196)
- 6-hydroxy-2,5,7,8-tetramethylchroman-2-carboxylic acid inhibits the reaction [Cholesterol analog results in increased expression of CD40LG mRNA] (PMID 19477266)
- 6-hydroxy-2,5,7,8-tetramethylchroman-2-carboxylic acid inhibits the reaction [Vitamin A results in increased phosphorylation of CREB1 protein] (PMID 16510265)
- 6-hydroxy-2,5,7,8-tetramethylchroman-2-carboxylic acid inhibits the reaction [Cholesterol analog results in increased expression of DAPK1 mRNA] (PMID 19477266)
- 6-hydroxy-2,5,7,8-tetramethylchroman-2-carboxylic acid inhibits the reaction [cumene hydroperoxide results in decreased expression of EEF2 protein] (PMID 17510559)
- 6-hydroxy-2,5,7,8-tetramethylchroman-2-carboxylic acid inhibits the reaction [Cholesterol analog results in increased expression of FAS mRNA] (PMID 19477266)
- 6-hydroxy-2,5,7,8-tetramethylchroman-2-carboxylic acid inhibits the reaction [Cadmium Chloride results in increased expression of G6PD mRNA] (PMID 12717738)
- 6-hydroxy-2,5,7,8-tetramethylchroman-2-carboxylic acid inhibits the reaction [Zinc results in decreased expression of GRK1 protein] (PMID 16799065)
- 6-hydroxy-2,5,7,8-tetramethylchroman-2-carboxylic acid inhibits the reaction [Zinc Sulfate results in decreased expression of GRK1 protein] (PMID 16799065)
- 6-hydroxy-2,5,7,8-tetramethylchroman-2-carboxylic acid inhibits the reaction [methylmercuric chloride results in decreased expression of HIF1A protein] (PMID 31850806)
- 6-hydroxy-2,5,7,8-tetramethylchroman-2-carboxylic acid inhibits the reaction [Vitamin A results in increased phosphorylation of MAP2K1 protein] (PMID 16510265)
- 6-hydroxy-2,5,7,8-tetramethylchroman-2-carboxylic acid inhibits the reaction [Vitamin A results in increased phosphorylation of MAP2K2 protein] (PMID 16510265)
- 6-hydroxy-2,5,7,8-tetramethylchroman-2-carboxylic acid inhibits the reaction [Cadmium Chloride results in increased activity of MAPK1 protein] (PMID 12717738, 15252869)
- 6-hydroxy-2,5,7,8-tetramethylchroman-2-carboxylic acid inhibits the reaction [Manganese results in increased phosphorylation of MAPK1 protein] (PMID 22427945)
- 6-hydroxy-2,5,7,8-tetramethylchroman-2-carboxylic acid inhibits the reaction [Vitamin A results in increased phosphorylation of MAPK1 protein] (PMID 16510265)
- 6-hydroxy-2,5,7,8-tetramethylchroman-2-carboxylic acid inhibits the reaction [Cadmium Chloride results in increased activity of MAPK3 protein] (PMID 12717738, 15252869)
- 6-hydroxy-2,5,7,8-tetramethylchroman-2-carboxylic acid inhibits the reaction [Manganese results in increased phosphorylation of MAPK3 protein] (PMID 22427945)
- 6-hydroxy-2,5,7,8-tetramethylchroman-2-carboxylic acid inhibits the reaction [Vitamin A results in increased phosphorylation of MAPK3 protein] (PMID 16510265)
- 6-hydroxy-2,5,7,8-tetramethylchroman-2-carboxylic acid inhibits the reaction [Rotenone results in decreased expression of NEFL mRNA] (PMID 31969611)
- [Carmustine co-treated with 6-hydroxy-2,5,7,8-tetramethylchroman-2-carboxylic acid] inhibits the reaction [[TNF protein results in increased activity of NOS2 protein] which results in increased chemical synthesis of Nitrites] (PMID 7532384)
- Nitrites inhibits the reaction [[TNF protein results in increased activity of NOS2 protein] which results in increased chemical synthesis of 6-hydroxy-2,5,7,8-tetramethylchroman-2-carboxylic acid] (PMID 7532384)
- 6-hydroxy-2,5,7,8-tetramethylchroman-2-carboxylic acid inhibits the reaction [Zinc results in decreased expression of PARP1 protein] (PMID 16799065)
- 6-hydroxy-2,5,7,8-tetramethylchroman-2-carboxylic acid inhibits the reaction [Zinc Sulfate results in decreased expression of PARP1 protein] (PMID 16799065)
- 6-hydroxy-2,5,7,8-tetramethylchroman-2-carboxylic acid inhibits the reaction [iron(II)-ascorbic acid complex results in increased expression of PON2 protein] (PMID 17916643)
- 6-hydroxy-2,5,7,8-tetramethylchroman-2-carboxylic acid inhibits the reaction [Hydrogen Peroxide results in increased expression of PRDX6 mRNA] (PMID 12851211)
- 6-hydroxy-2,5,7,8-tetramethylchroman-2-carboxylic acid inhibits the reaction [Paraquat results in increased expression of PRDX6 mRNA] (PMID 12851211)
- 6-hydroxy-2,5,7,8-tetramethylchroman-2-carboxylic acid inhibits the reaction [Cholesterol analog results in increased expression of RIPK2 mRNA] (PMID 19477266)
- 6-hydroxy-2,5,7,8-tetramethylchroman-2-carboxylic acid inhibits the reaction [Vitamin A results in increased phosphorylation of SRC protein] (PMID 16510265)

Effects on cell and tissue processes:
- 6-hydroxy-2,5,7,8-tetramethylchroman-2-carboxylic acid inhibits the reaction [Arsanilic Acid results in increased apoptotic process], in Kidney, Epithelial Cells, Cell Line (PMID 23848144)
- 6-hydroxy-2,5,7,8-tetramethylchroman-2-carboxylic acid results in decreased apoptotic process, in Hepatocytes, Cells, Cultured (PMID 20172024)
- 6-hydroxy-2,5,7,8-tetramethylchroman-2-carboxylic acid results in increased autophagy, in Liver, Hepatocytes, Cell Line, Tumor (PMID 20307493)
- 6-hydroxy-2,5,7,8-tetramethylchroman-2-carboxylic acid inhibits the reaction [Glyphosate results in increased calcium ion import across plasma membrane], in Sertoli Cells (PMID 23820267)
- 6-hydroxy-2,5,7,8-tetramethylchroman-2-carboxylic acid inhibits the reaction [Pesticides results in increased calcium ion import across plasma membrane], in Sertoli Cells (PMID 23820267)
- 6-hydroxy-2,5,7,8-tetramethylchroman-2-carboxylic acid inhibits the reaction [1-Methyl-4-phenylpyridinium results in increased cell death], in PC12 Cells (PMID 19135049)
- 6-hydroxy-2,5,7,8-tetramethylchroman-2-carboxylic acid inhibits the reaction [7-ketocholesterol results in increased cell death], in PC12 Cells (PMID 25845326)
- 6-hydroxy-2,5,7,8-tetramethylchroman-2-carboxylic acid inhibits the reaction [[APP protein modified form co-treated with Buthionine Sulfoximine] results in increased cell death], in Hippocampus (PMID 24457011)
- 6-hydroxy-2,5,7,8-tetramethylchroman-2-carboxylic acid inhibits the reaction [Azathioprine results in increased cell death], in Hepatocytes, Cells, Cultured (PMID 11738103)
- 6-hydroxy-2,5,7,8-tetramethylchroman-2-carboxylic acid inhibits the reaction [Hydrogen Peroxide results in increased cell death], in Hippocampus, Neurons, Cells, Cultured (PMID 20561156)
- 6-hydroxy-2,5,7,8-tetramethylchroman-2-carboxylic acid inhibits the reaction [Iron Compounds results in increased cell death], in Hippocampus, Neurons, Cells, Cultured (PMID 20561156)
- 6-hydroxy-2,5,7,8-tetramethylchroman-2-carboxylic acid affects the reaction [methylmercuric chloride affects cellular metabolic process], in Cerebellum, Astrocytes, Cells, Cultured (PMID 36813253)
- 6-hydroxy-2,5,7,8-tetramethylchroman-2-carboxylic acid inhibits the reaction [Acrylamide results in decreased cellular metabolic process], in PC12 Cells (PMID 33545342)
- 6-hydroxy-2,5,7,8-tetramethylchroman-2-carboxylic acid inhibits the reaction [glycidamide results in decreased cellular metabolic process], in PC12 Cells (PMID 33545342)
- 6-hydroxy-2,5,7,8-tetramethylchroman-2-carboxylic acid inhibits the reaction [methylmercuric chloride results in decreased cellular metabolic process], in Cerebellar Cortex, Neurons, Cells, Cultured (PMID 18627028)
- 6-hydroxy-2,5,7,8-tetramethylchroman-2-carboxylic acid inhibits the reaction [methylmercuric chloride results in decreased cellular metabolic process], in Astrocytes, Cells, Cultured (PMID 31850806)
- 6-hydroxy-2,5,7,8-tetramethylchroman-2-carboxylic acid results in decreased cellular metabolic process, in Cerebellum, Astrocytes, Cells, Cultured (PMID 36813253)
- [Cannabidiol results in decreased detection of oxidative stress] which results in increased abundance of 6-hydroxy-2,5,7,8-tetramethylchroman-2-carboxylic acid, in Plasma (PMID 36796712)
- [cannabigerol results in increased detection of oxidative stress] which results in decreased abundance of 6-hydroxy-2,5,7,8-tetramethylchroman-2-carboxylic acid, in Liver (PMID 36796712)
- [cannabigerol results in increased detection of oxidative stress] which results in decreased abundance of 6-hydroxy-2,5,7,8-tetramethylchroman-2-carboxylic acid, in Plasma (PMID 36796712)
- 6-hydroxy-2,5,7,8-tetramethylchroman-2-carboxylic acid inhibits the reaction [7-ketocholesterol results in decreased glutathione biosynthetic process], in PC12 Cells (PMID 25845326)
- 6-hydroxy-2,5,7,8-tetramethylchroman-2-carboxylic acid inhibits the reaction [Patulin results in increased glutathione biosynthetic process], in Kidney, Epithelial Cells, Cell Line (PMID 30266311)
- 6-hydroxy-2,5,7,8-tetramethylchroman-2-carboxylic acid results in increased glutathione biosynthetic process, in Kidney, Epithelial Cells, Cell Line (PMID 30266311)
- 6-hydroxy-2,5,7,8-tetramethylchroman-2-carboxylic acid inhibits the reaction [[Hydrogen Peroxide co-treated with Enzymes and Coenzymes] promotes the reaction [Flutamide affects glutathione metabolic process]], in Hepatocytes, Cells, Cultured (PMID 25371773)
- 6-hydroxy-2,5,7,8-tetramethylchroman-2-carboxylic acid inhibits the reaction [[Hydrogen Peroxide co-treated with Enzymes and Coenzymes] promotes the reaction [[Flutamide affects glutathione metabolic process] which results in decreased abundance of Glutathione]], in Hepatocytes, Cells, Cultured (PMID 25371773)
- 6-hydroxy-2,5,7,8-tetramethylchroman-2-carboxylic acid inhibits the reaction [Dimethoate results in increased lipid catabolic process], in Testis, Cells, Cultured (PMID 19579042)
- 6-hydroxy-2,5,7,8-tetramethylchroman-2-carboxylic acid inhibits the reaction [rofecoxib promotes the reaction [Dimethoate results in increased lipid catabolic process]], in Testis, Cells, Cultured (PMID 19579042)
- 6-hydroxy-2,5,7,8-tetramethylchroman-2-carboxylic acid inhibits the reaction [[Hydrogen Peroxide co-treated with Enzymes and Coenzymes] promotes the reaction [Flutamide results in increased lipid oxidation]], in Hepatocytes, Cells, Cultured (PMID 25371773)
- 6-hydroxy-2,5,7,8-tetramethylchroman-2-carboxylic acid inhibits the reaction [[Hydrogen Peroxide co-treated with Enzymes and Coenzymes] promotes the reaction [[Flutamide results in increased lipid oxidation] which results in increased abundance of Malondialdehyde]], in Hepatocytes, Cells, Cultured (PMID 25371773)
- 6-hydroxy-2,5,7,8-tetramethylchroman-2-carboxylic acid inhibits the reaction [manganese chloride results in increased lipid oxidation], in Basal Ganglia (PMID 23385959)
- [Silver Compounds co-treated with 6-hydroxy-2,5,7,8-tetramethylchroman-2-carboxylic acid] results in increased lipid oxidation, in Plasma (PMID 30707977)
- [[Silver Compounds co-treated with 6-hydroxy-2,5,7,8-tetramethylchroman-2-carboxylic acid] results in increased lipid oxidation] which results in increased abundance of Malondialdehyde, in Plasma (PMID 30707977)
- 6-hydroxy-2,5,7,8-tetramethylchroman-2-carboxylic acid inhibits the reaction [Vitamin A results in increased MAP kinase activity], in Sertoli Cells (PMID 21807062)
- 6-hydroxy-2,5,7,8-tetramethylchroman-2-carboxylic acid inhibits the reaction [[Hydrogen Peroxide co-treated with ferrous chloride co-treated with Ascorbic Acid] results in increased membrane lipid catabolic process], in Prosencephalon, Synapses, Cell Membrane (PMID 9139234)
- 6-hydroxy-2,5,7,8-tetramethylchroman-2-carboxylic acid inhibits the reaction [Iron results in increased membrane lipid catabolic process], in Cerebral Cortex (PMID 10802221)
- 6-hydroxy-2,5,7,8-tetramethylchroman-2-carboxylic acid results in decreased membrane lipid catabolic process, in Liver (PMID 10572938)
- 6-hydroxy-2,5,7,8-tetramethylchroman-2-carboxylic acid affects negative regulation of reactive oxygen species biosynthetic process, in Astrocytes, Cell Line (PMID 23284918)
- 6-hydroxy-2,5,7,8-tetramethylchroman-2-carboxylic acid inhibits the reaction [[Hydrogen Peroxide co-treated with Enzymes and Coenzymes] promotes the reaction [Flutamide results in increased positive regulation of cell death]], in Hepatocytes, Cells, Cultured (PMID 25371773)
- 6-hydroxy-2,5,7,8-tetramethylchroman-2-carboxylic acid inhibits the reaction [manganese chloride affects positive regulation of cysteine-type endopeptidase activity], in Basal Ganglia (PMID 23385959)
- 6-hydroxy-2,5,7,8-tetramethylchroman-2-carboxylic acid inhibits the reaction [[Hydrogen Peroxide co-treated with Enzymes and Coenzymes] promotes the reaction [Flutamide results in decreased positive regulation of mitochondrial membrane potential]], in Hepatocytes, Cells, Cultured (PMID 25371773)
- 6-hydroxy-2,5,7,8-tetramethylchroman-2-carboxylic acid inhibits the reaction [Pesticides results in increased positive regulation of necrotic cell death], in Sertoli Cells (PMID 23820267)
- 6-hydroxy-2,5,7,8-tetramethylchroman-2-carboxylic acid inhibits the reaction [[Oxygen deficiency co-treated with Glucose deficiency] affects positive regulation of neuronal action potential], in CA3 Region, Hippocampal, Neurons (PMID 23733585)
- 6-hydroxy-2,5,7,8-tetramethylchroman-2-carboxylic acid inhibits the reaction [arecoline 1-oxide results in increased positive regulation of reactive oxygen species biosynthetic process], in Liver, Cell Line (PMID 29964313)
- 6-hydroxy-2,5,7,8-tetramethylchroman-2-carboxylic acid inhibits the reaction [Hydrogen Peroxide results in increased positive regulation of reactive oxygen species biosynthetic process], in Liver, Cell Line (PMID 29964313)
- 6-hydroxy-2,5,7,8-tetramethylchroman-2-carboxylic acid promotes the reaction [Dimethoate results in increased prostaglandin biosynthetic process], in Testis, Cells, Cultured (PMID 19579042)
- 6-hydroxy-2,5,7,8-tetramethylchroman-2-carboxylic acid inhibits the reaction [[ferrous chloride co-treated with Ascorbic Acid] results in increased protein oxidation], in Brain, Subcellular Fractions (PMID 23238474)
- 6-hydroxy-2,5,7,8-tetramethylchroman-2-carboxylic acid inhibits the reaction [Silver Compounds results in increased protein oxidation], in Liver (PMID 30707977)
- 6-hydroxy-2,5,7,8-tetramethylchroman-2-carboxylic acid inhibits the reaction [7-ketocholesterol results in increased reactive oxygen species biosynthetic process], in PC12 Cells (PMID 25845326)
- 6-hydroxy-2,5,7,8-tetramethylchroman-2-carboxylic acid affects the reaction [[methylmercuric chloride affects reactive oxygen species metabolic process] which affects the abundance of Reactive Oxygen Species], in Cerebellum, Astrocytes, Cells, Cultured, Intracellular Space (PMID 36813253)
- 6-hydroxy-2,5,7,8-tetramethylchroman-2-carboxylic acid inhibits the reaction [[Acrylamide affects reactive oxygen species metabolic process] which results in increased abundance of Reactive Oxygen Species], in PC12 Cells, Intracellular Space (PMID 33545342)
- 6-hydroxy-2,5,7,8-tetramethylchroman-2-carboxylic acid inhibits the reaction [[glycidamide affects reactive oxygen species metabolic process] which results in increased abundance of Reactive Oxygen Species], in PC12 Cells, Intracellular Space (PMID 33545342)
- 6-hydroxy-2,5,7,8-tetramethylchroman-2-carboxylic acid inhibits the reaction [Vitamin A results in increased reactive oxygen species metabolic process], in Sertoli Cells (PMID 21807062)
- 6-hydroxy-2,5,7,8-tetramethylchroman-2-carboxylic acid inhibits the reaction [Pesticides affects regulation of calcium ion transmembrane transport via high voltage-gated calcium channel], in Sertoli Cells (PMID 23820267)
- 6-hydroxy-2,5,7,8-tetramethylchroman-2-carboxylic acid inhibits the reaction [Arsanilic Acid affects regulation of mitochondrial membrane potential], in Kidney, Epithelial Cells, Cell Line (PMID 23848144)
- 6-hydroxy-2,5,7,8-tetramethylchroman-2-carboxylic acid inhibits the reaction [manganese chloride affects regulation of p38MAPK cascade], in Basal Ganglia (PMID 23385959)
- 6-hydroxy-2,5,7,8-tetramethylchroman-2-carboxylic acid inhibits the reaction [25-hydroxycholesterol results in increased release of cytochrome c from mitochondria], in PC12 Cells (PMID 25845326)
- 6-hydroxy-2,5,7,8-tetramethylchroman-2-carboxylic acid inhibits the reaction [7-ketocholesterol results in increased release of cytochrome c from mitochondria], in PC12 Cells (PMID 25845326)
- 6-hydroxy-2,5,7,8-tetramethylchroman-2-carboxylic acid inhibits the reaction [manganese chloride results in increased response to oxidative stress], in Basal Ganglia (PMID 23385959)
- 6-hydroxy-2,5,7,8-tetramethylchroman-2-carboxylic acid inhibits the reaction [Tretinoin results in increased response to oxidative stress], in Sertoli Cells, Cells, Cultured (PMID 18440196)
- 6-hydroxy-2,5,7,8-tetramethylchroman-2-carboxylic acid inhibits the reaction [Vitamin A results in increased response to oxidative stress], in Sertoli Cells, Cells, Cultured (PMID 18440196)
- 6-hydroxy-2,5,7,8-tetramethylchroman-2-carboxylic acid affects the reaction [Dimethoate results in decreased testosterone biosynthetic process], in Testis, Cells, Cultured (PMID 19579042)
- 6-hydroxy-2,5,7,8-tetramethylchroman-2-carboxylic acid inhibits the reaction [Silver Compounds results in increased tryptophan catabolic process to kynurenine], in Plasma (PMID 30707977)
